Pathway figure: Mechanistic diversity of GSDME‐dependent pyroptotic signaling in therapeutic and pathological contexts
Paper: Pyroptosis in Peripheral Neuropathy: From Molecular Mechanisms to Therapeutic Targeting. Jinhuan Wei, et al. CNS Neurosci Ther. 2026 Jan;32(1). PMC12828674, F3
Automatic matches of the figure's words to Homo sapiens gene names (unchecked): TNF, GZMB, PARP1, GSDME, CASP3, TRADD, CASP1
Automatic matches of the figure's words to Mus musculus gene names (unchecked): Tnf, Gzmb, Parp1, Gsdme, Tradd, Casp1

Caption: Mechanistic diversity of GSDME‐dependent pyroptotic signaling in therapeutic and pathological contexts. This schematic delineates stimulus‐specific activation pathways of gasdermin E (GSDME)‐mediated pyroptosis, highlighting its dual role as both a therapeutic effector in cancer treatment and a pathological mediator in neurological disorders. The numerically annotated pathways (1–6) represent distinct molecular routes to GSDME activation: ① TNF‐mediated neuronal pyroptosis in Alzheimer's Disease (AD): Tumor necrosis factor (TNF) signaling activates caspase‐8, which subsequently triggers the caspase‐3/GSDME pathway, contributing to neuronal pyroptosis. Supported by studies in AD models. ② Chemotherapy‐induced cytotoxicity: Chemotherapeutic drugs (e.g., cisplatin, etoposide) activate caspase‐3 through the intrinsic apoptotic pathway, leading to GSDME cleavage and pyroptosis in neuroblastoma and other cancer cells. Well‐established in neuroblastoma cell lines and chemotherapy‐induced peripheral neuropathy models. ③ HIV‐associated neuropathology: HIV infection may contribute to peripheral nervous system pathology through caspase‐3/GSDME‐mediated pyroptosis. Primarily demonstrated in HIV‐infected immune cells (e.g., CD4+ T cells); direct evidence in neurons remains limited and requires further validation. ④ CNS HIV infection and pyroptosis: HIV infection in the CNS triggers caspase‐1 activation, leading to GSDME cleavage and neuronal pyroptosis. Evidence for this mechanism is derived from CNS studies, and its relevance to the PNS has not been established. ⑤ Granzyme B‐mediated neuronal death: Granzyme B (GzmB) directly cleaves the N‐terminal domain of GSDME to induce neuronal pyroptosis. GzmB release correlates with neuronal death in AD models; the role in peripheral neuropathy remains unexplored. ⑥ UVC radiation‐induced pyroptosis: High‐dose ultraviolet C (UVC) radiation induces pyroptosis through caspase‐independent oligomerization of full‐length GSDME. Demonstrated in epithelial and skin models; neurological relevance unknown. Among the GSDME‐dependent pathways illustrated, chemotherapy‐induced cytotoxicity (Pathway 2) currently has the most robust direct evidence specifically in the context of peripheral neuropathy. In contrast, the other pathways presented are primarily supported by evidence derived from CNS, immunology, oncology, and other non‐neural systems. Their potential roles in peripheral nerve pathologies remain to be fully elucidated and warrant substantial future investigation. CNS, central nervous system; GSDME, gasdermin E; GzmB, granzyme B; HIV, human immunodeficiency virus; TNF, tumor necrosis factor; UVC, ultraviolet C
